OR10D3 (Homo sapiens): relations recorded in Comparative Toxicogenomics Database

OR10D3 is affected by hydrogen peroxide [PMID 34581912].